Compound: UDP-2-acetamido-2-deoxy-alpha-D-ribo-hex-3-uluronate
KEGG compound C20395
Also called: UDP-3-keto-GlcNAcA

Properties
- Formula: C17H23N3O18P2
- Exact mass: 619.0452
- Mol weight: 619.32

Reactions
- UDP-N-acetyl-2-amino-2-deoxy-D-glucuronate + NAD+ <=> UDP-2-acetamido-2-deoxy-alpha-D-ribo-hex-3-uluronate + NADH + H+ (R10140, EC 1.1.1.335)
- UDP-2-acetamido-2-deoxy-alpha-D-ribo-hex-3-uluronate + L-Glutamate <=> UDP-2-acetamido-3-amino-2,3-dideoxy-alpha-D-glucuronate + 2-Oxoglutarate (R10141, EC 2.6.1.98)

Pathways
- O-Antigen nucleotide sugar biosynthesis (map00541)
- Metabolic pathways (map01100)
- Biosynthesis of nucleotide sugars (map01250)

Modules
- UDP-ManNAc3NAcA biosynthesis, UDP-GlcNAc => UDP-ManNAc3NAcA (M01035)

Cross-references
- PubChem: 163312133
